Periventricular heterotopia formation
Key event 2095, AOP-Wiki

Level of organisation: Individual

Part of:
- Thyroid peroxidase (TPO) inhibition leads to periventricular heterotopia formation in the developing rat brain (AOP 402, as adverse outcome)